Reaction: Trans Hexadec 2 enoyl acyl carrier protein + H2O = 3R 3 Hydroxypalmitoyl acyl carrier protein
Not balanced or not checked.

The same reaction in each source database:
- BiGG: H2O H2O + Trans Hexadec 2 enoyl acyl carrier protein = 3R  3 Hydroxypalmitoyl acyl carrier protein

Names: 3R 3 Hydroxypalmitoyl acyl carrier protein hydro lyase

Source identifiers: BiGG HHDHL7
MetaNetX MNXR158170
